Variant: RPA1 mutation
KEGG variant 6117v1, Homo sapiens
Type: Loss of function
Gene: RPA1  replication protein A 70 kDa DNA-binding subunit isoform 1

[Variations]
- mutations; OmimVar: 179835

[Networks]
- Nucleotide excision repair (nt06502)
- Double-strand break repair (nt06506)
- Interstrand crosslink repair (nt06508)
- DNA replication (nt06509)

[Diseases]
- Pulmonary fibrosis and/or bone marrow failure, telomere-related (H02569)

[References]
- Sharma R et al. Gain-of-function mutations in RPA1 cause a syndrome with short telomeres and somatic genetic rescue. Blood 139:1039-1051 (2022) doi:10.1182/blood.2021011980
- He H et al. UV-Induced RPA1 Acetylation Promotes Nucleotide Excision Repair. Cell Rep 20:2010-2025 (2017) doi:10.1016/j.celrep.2017.08.016
- Fourtziala E et al. Replication Protein A (RPA1, RPA2 and RPA3) expression in gastric cancer: correlation with clinicopathologic parameters and patients' survival. J BUON 25:1482-1489 (2020)
